Caption: Workflow for establishing synthetic formatotrophy and methylotrophy in P. putida. (a) The reductive glycine pathway (rGlyP, represented here in its formatotrophic architecture) is divided into three modules, composed of both endogenous and heterologous (Methylobacterium extorquens and Pseudomonas sp. strain 101) activities. In P. putida KT2440, two sets of genes encode GlyA (serine hydroxymethyl transferase) and GcvTHP (the glycine cleavage system, GCS), while three separate genes are connected to the TdcG activity (L-serine deaminase). Fdh, formate dehydrogenase; FtfL, formate-THF ligase; Fch, 5,10-methenyl-THF cyclohydrolase; MtdA, 5,10-methylene-THF dehydrogenase; GcvTHP, GCS proteins T, H, and P; LpdG, dihydrolipoyl dehydrogenase; and TFH, tetrahydrofolate. (b) The engineering strategy employed in this study combined rational engineering with adaptive laboratory evolution. Microbial growth on specific substrate combinations, including glycine (Gly) and serine (Ser), was evaluated throughout the workflow. The final engineered strains, termed rG·F and rG·M, represent a synthetic P. putida formatotroph and methylotroph, respectively. Cnmdh, NAD+-dependent methanol dehydrogenase from Cupriavidus necator
Paper: Synthetic C1 metabolism in Pseudomonas putida enables strict formatotrophy and methylotrophy via the reductive glycine pathway. Justine Turlin, et al. mBio. 2025 Sep;16(9). PMC12421819, F1
Pathway figure: Workflow for establishing synthetic formatotrophy and methylotrophy in P
